PIBF1 (progesterone immunomodulatory binding factor 1)
Signalling relations curated in SPIKE. Organism: Homo sapiens.

Interacts with: MAP3K2 (Y2H) [PMID 20936779]